Organism: Clostridium perfringens ATCC 13124
Source: RegPrecise 3
Regulator type: Transcription factor
Regulation mode: repressor
Size: 10 genes in 6 operons
Method: comparative genomics reconstruction; positions are relative to the first gene's start codon

Regulated operons:
- znuC-znuB. Site: AAAATGCAAATTATTTGCACTTG at -74 (score 6.2). Genes: znuC (CPF_1709): Zinc ABC transporter, ATP-binding protein ZnuC; znuB (CPF_1710): Zinc ABC transporter, inner membrane permease protein ZnuB.
- zupT. Site: TAATTGAAAATAATTATCAATTG at -55 (score 5.9). Genes: zupT (CPF_0717): zinc transporter ZupT.
- znuA. Site: ATAATGCGAATCATTTGCAAACA at -32 (score 5.6). Genes: znuA (CPF_2413): Zinc ABC transporter, periplasmic-binding protein ZnuA.
- rpsD2. Site: ATAATGATAATCATTTTCAATAA at -81 (score 5.8). Genes: rpsD2 (CPF_2668): SSU ribosomal protein S4p paralog.
- fld-CAC0588. Sites: TTATTGAAAATTATTATCATTTA at -121 (score 6); TAATTGAAATTGATTTTCATTAA at -54 (score 6). Genes: fld (CPF_0625): Flavodoxin; CAC0588 (CPF_0624): conserved hypothetical protein.
- CPF_1128-feoA-feoA2. Site: CAATTGAAAATAATTATCAAATT at -85 (score 5.6). Genes: CPF_1128: conserved hypothetical protein; feoA (CPF_1127): ferrous iron transport protein A; feoA2 (CPF_1126): Ferrous iron transport protein A.

Regulon: Zur regulon
Biological process: Zinc homeostasis
Effector: Zinc ion, (Zn2+)
Regulator family: FUR
Regulator locus tag: CPF_2029
Regulog: Zur - Clostridia-1
